VWA5B1
Organism: Homo sapiens
Identifier: Q5TIE3
Protein name: von Willebrand factor A domain-containing protein 5B1

Regulation collected from pathway and interaction resources:
ESR2 (Estrogen receptor beta) regulates transcription of VWA5B1 [PAZAR; PMID 21235772]

Intercellular roles and location: ecm, secreted